Organism: Salmonella typhi

Sub-pathway: D-ribose 5-phosphate from beta-D-ribopyranose
Step 1 of 2: D-ribose pyranase, gene rbsD (STY3897), UniProt Q8Z2R3, EC 5.4.99.62
  beta-D-ribopyranose = beta-D-ribofuranose [RHEA:25432]
  Location: Cytoplasm
  Evidence for the pathway: by sequence model

Pathway: D-ribose degradation (carbohydrate metabolism) in Salmonella typhi.
